Phenylalanine metabolism in an organism that the file does not name
Subsystem of OptFlux repository model iAL1006, a genome-scale metabolic model of an organism that the file does not name. It holds 6 reactions and 9 genes.

1. phenylpyruvate carboxy-lyase (phenylacetaldehyde-forming) (r0750), EC 4.1.1.43
   keto-phenylpyruvate_C9H8O3 -> phenylacetaldehyde_C8H8O + CO2_CO2  (cytosol)
   Genes: Pc13g09300 or Pc16g13320

2. phenylacetaldehyde:NAD+ oxidoreductase (r0746), EC 1.2.1.5
   H2O_H2O + NAD(+)_C21H27N7O14P2 + phenylacetaldehyde_C8H8O <-> phenylacetate_C8H8O2 + NADH_C21H29N7O14P2  (cytosol)
   Genes: Pc22g03630

3. 2-hydroxyphenylacetate hydroxylase (r0751), EC 1.14.13.-
   O2_O2 + NADH_C21H29N7O14P2 + 2-hydroxyphenylacetate_C8H8O3 -> H2O_H2O + homogentisate_C8H8O4 + NAD(+)_C21H27N7O14P2  (cytosol)

4. phenylacetate 2-hydroxylase (r0748), EC 1.14.13.-
   phenylacetate_C8H8O2 + O2_O2 + NADPH_C21H30N7O17P3 -> H2O_H2O + NADP(+)_C21H28N7O17P3 + 2-hydroxyphenylacetate_C8H8O3  (cytosol)
   Genes: Pc21g14280 or Pc16g01770

5. phenylacetate:CoA ligase (r0747), EC 6.2.1.30
   coenzyme A_C21H36N7O16P3S + ATP_C10H16N5O13P3 + phenylacetate_C8H8O2 -> phenylacetyl-CoA_C29H42N7O17P3S + AMP_C10H14N5O7P + diphosphate_H4O7P2  (peroxisome)
   Genes: ((Pc21g22010 or Pc22g14900) or Pc22g20270) or Pc13g12270

6. phenoxyacetate 4-hydroxylase (r0749), EC 1.14.13.-
   O2_O2 + phenoxyacetate_C8H8O3 + NADPH_C21H30N7O17P3 -> H2O_H2O + 4-hydroxyphenoxyacetate_C8H8O4 + NADP(+)_C21H28N7O17P3  (cytosol)
   Genes: Pc21g14280 or Pc16g01770